Relations of Homo sapiens SLAMF9 in Comparative Toxicogenomics Database, through Pathway Commons
Gene-to-gene relations here were derived automatically, often by joining two papers through a shared chemical. They need not mean that one gene acts on the other.

SLAMF9 has its expression controlled by TGFB1 [PMID 30165855].
SLAMF9 is affected by 17beta-estradiol [PMID 30165855]; CGP 52608 [PMID 28238834]; N-Nitrosopyrrolidine [PMID 32234424]; Resveratrol [PMID 23557933]; benzo[a]pyrene [PMID 27901495]; bis(2-chloroethyl) sulfide [PMID 25102026].
SLAMF9 is in a complex with RORA.